RAG2 (recombination activating gene 2)
Signalling relations curated in SPIKE. Organism: Homo sapiens.

Member of: RAG1-RAG2 (complex)
Interacts with: H3 [PMID 18033247, 19139074]; H3K4-met [PMID 18033247, 20574448]